(3E)-hexadecenoyl-CoA = (2E)-hexadecenoyl-CoA
Rhea reaction RHEA:83231

Left side:
- (3E)-hexadecenoyl-CoA [(3E)-hexadec-3-enoyl-CoA(4−)]: CHEBI:232777; formula C37H60N7O17P3S, charge -4; SMILES CCCCCCCCCCCC/C=C/CC(=O)SCCNC(=O)CCNC(=O)[C@H](O)C(C)(C)COP(=O)([O-])OP(=O)([O-])OC[C@H]1O[C@@H](n2cnc3c(N)ncnc32)[C@H](O)[C@@H]1OP(=O)([O-])[O-]
Right side:
- (2E)-hexadecenoyl-CoA [(E)-hexadec-2-enoyl-CoA(4−)]: CHEBI:61526; formula C37H60N7O17P3S, charge -4; SMILES CCCCCCCCCCCCC/C=C/C(=O)SCCNC(=O)CCNC(=O)[C@H](O)C(C)(C)COP(=O)([O-])OP(=O)([O-])OC[C@H]1O[C@@H](n2cnc3c(N)ncnc32)[C@H](O)[C@@H]1OP(=O)([O-])[O-]
Reaction SMILES (left to right): CCCCCCCCCCCC/C=C/CC(=O)SCCNC(=O)CCNC(=O)[C@H](O)C(C)(C)COP(=O)([O-])OP(=O)([O-])OC[C@H]1O[C@@H](N2C=NC3=C2N=CN=C3N)[C@H](O)[C@@H]1OP(=O)([O-])[O-]>>CCCCCCCCCCCCC/C=C/C(=O)SCCNC(=O)CCNC(=O)[C@H](O)C(C)(C)COP(=O)([O-])OP(=O)([O-])OC[C@H]1O[C@@H](N2C=NC3=C2N=CN=C3N)[C@H](O)[C@@H]1OP(=O)([O-])[O-]
Status: preliminary, chemically balanced.
Gene Ontology function: GO:0004165 delta(3)-delta(2)-enoyl-CoA isomerase activity
Comment: Inferred from experimental evidence in parent RHEA:45228.
Specific form of: a (3E)-enoyl-CoA = a 4-saturated (2E)-enoyl-CoA (RHEA:45228)

Enzymes curated in Swiss-Prot (6 proteins, 3 organisms):
- Homo sapiens (Human): ECI2, Enoyl-CoA delta isomerase 2 (O75521; physiological direction left-to-right; curator inference; PMID:25515061); ECI1, Enoyl-CoA delta isomerase 1, mitochondrial (P42126; physiological direction left-to-right; curator inference; PMID:26474213, PMID:7818490)
- Mus musculus (Mouse): Eci1, Enoyl-CoA delta isomerase 1, mitochondrial (P42125; physiological direction left-to-right; by similarity); Eci2, Enoyl-CoA delta isomerase 2 (Q9WUR2; physiological direction left-to-right; by similarity)
- Rattus norvegicus (Rat): Eci1, Enoyl-CoA delta isomerase 1, mitochondrial (P23965; physiological direction left-to-right; curator inference; PMID:8218206); Eci2, Enoyl-CoA delta isomerase 2 (Q5XIC0; physiological direction left-to-right; by similarity)

Literature: PMID:10760462, PMID:26474213
